furnidipine
Rattus norvegicus, Comparative Toxicogenomics Database, MeSH C082391

Effects on cell and tissue processes:
- furnidipine results in decreased membrane lipid catabolic process, in Brain (PMID 9703206)
